# MITRAC complex
Type: complex
Organism: Homo sapiens
Identifier: SIGNOR-C538
Members: CMC1, COX14, TIMM21, COA1, COA3

Targets:
- MITRAC complex (complex) up-regulates the quantity of COX4I1 by relocalization. PMID 23260140
- MITRAC complex (complex) up-regulates the quantity of Cytochrome c oxidase-Mitochondrial respiratory chain complex IV (complex) by relocalization. PMID 23260140
- MITRAC complex (complex) up-regulates the quantity of NADH-ubiquinone oxidoreductase-Mitochondrial respiratory chain complex I (complex) by relocalization. PMID 23260140